# alpha-glucosidase
KEGG ortholog K01187
Symbol: malZ
EC: 3.2.1.20

Reactions catalysed:
Maltose + H2O <=> 2 D-Glucose (R00028)
Sucrose + H2O <=> D-Fructose + D-Glucose (R00801)
Sucrose + H2O <=> beta-D-Fructose + alpha-D-Glucose (R00802)
Sucrose + H2O <=> D-Fructose + D-Glucose (R06087)
Sucrose + H2O <=> beta-D-Fructose + alpha-D-Glucose (R06088)

Pathways:
Galactose metabolism (map00052)
Starch and sucrose metabolism (map00500)
Metabolic pathways (map01100)
Biosynthesis of secondary metabolites (map01110)

Functional classification:
Enzymes > 3. Hydrolases > 3.2  Glycosylases > 3.2.1  Glycosidases, i.e. enzymes that hydrolyse O- and S-glycosyl compounds > 3.2.1.20  alpha-glucosidase

Genes in model organisms:
Drosophila melanogaster (fruit fly): Mal-A7, Mal-B1, Mal-B2, CG7685, Mal-A8, Mal-A4, Mal-A2, Mal-A3, Mal-A1
Caenorhabditis elegans (nematode): aagr-1
Arabidopsis thaliana (thale cress): AT5G11720
Escherichia coli K-12 MG1655: malZ
Bacillus subtilis subsp. subtilis 168: yugT
Schizosaccharomyces pombe (fission yeast): mal1, gto2, agl1, gto1
Oryza sativa japonica (Japanese rice): B1153E06.2, 4341833
Mycobacterium tuberculosis H37Rv: aglA

Cross-references:
COG: COG0366
GO: 0004558
CAZy: GH31

References:
Bauer S et al. Development and application of a suite of polysaccharide-degrading enzymes for analyzing plant cell walls. Proc Natl Acad Sci U S A 103:11417-22 (2006) doi:10.1073/pnas.0604632103
